EC 1.1.1.42: isocitrate dehydrogenase (NADP+) (BRENDA) (part 3 of 11)
Reaction: isocitrate + NADP+ = 2-oxoglutarate + CO2 + NADPH + H+
Variants in Homo sapiens: H133Q (the mutant shows strongly reduced catalytic efficiency compared to the wild type enzyme) [Avellaneda Matteo 2017]; R100Q (the mutant shows severely reduced catalytic efficiency compared to the wild type enzyme) [Avellaneda Matteo 2017]; R132A (the mutant shows severely reduced catalytic efficiency compared to the wild type enzyme) [Avellaneda Matteo 2017]; R132C (the mutant shows severely reduced catalytic efficiency compared to the wild type enzyme) [Avellaneda Matteo 2017]; R132G (the mutant shows severely reduced catalytic efficiency compared to the wild type enzyme) [Avellaneda Matteo 2017]; R132H (the mutant shows severely reduced catalytic efficiency compared to the wild type enzyme) [Avellaneda Matteo 2017]; R132K (the mutant shows severely reduced catalytic efficiency compared to the wild type enzyme) [Avellaneda Matteo 2017]; R132N (the mutant shows severely reduced catalytic efficiency compared to the wild type enzyme) [Avellaneda Matteo 2017]; R132Q (the mutant shows severely reduced catalytic efficiency compared to the wild type enzyme) [Avellaneda Matteo 2017]; R132W (the mutant shows severely reduced catalytic efficiency compared to the wild type enzyme) [Avellaneda Matteo 2017]; R132H (the mutant is inhibited by BAY1436032) [Jakob 2018]; K413Q (the acetylation surrogate mutant of isoform IDH2 exhibits lower oxidative reaction rates than wild type. 2-Hydroxyglutarate production by the mutant is largely diminished at the enzymatic and cellular level) [Smolkova 2020]
Subunits in Homo sapiens: enzyme has 3 different conformational stages [Xu 2004]; exchange of Arg132 to His affects the conformation equilibrium and the reorganization of the active-site. Also, not only the expected loss of key salt-bridge interactions between the guanidinium of R132 and the alpha/beta carboxylates of isocitrate, as well as changes in the network that coordinates the metal ion, but also an unexpected reorganization of the active-site, structure analyis, overview [Dang 2009]; dimer [Zhao 2009]; homodimer [Neves 2016, Luna 2020]; three-dimensional structure modelling, structure comparison with the enzyme from Staphylococcus aureus, overview [Prasad 2014]; x * 45000, SDS-PAGE [Smolkova 2020]
Molecular weight in Homo sapiens: 53000 Da (gel filtration) [Seelig 1978]; 45000 Da (SDS-PAGE) [Shin 2009]
pH optimum in Homo sapiens: 7.4 (assay at) [Yang 2004, Xu 2004, Shin 2010, Kim 2010, Kim 2013]; 8 (assay at) [Murugan 2010]; 7.5 (assay at) [Gross 2010, Davis 2014]; 7.3 (assay at) [Suga 2016]
Temperature optimum in Homo sapiens: 25 °C (assay at) [Yang 2004, Shin 2010, Kim 2010, Kim 2013]; 27 °C (assay at) [Murugan 2010]; 22 °C (assay at room temperature) [Davis 2014]; 37 °C (assay at) [Suga 2016]
Thermal stability in Homo sapiens: 49.1 °C (melting temperature) [Avellaneda Matteo 2017]; 36.5 °C (melting temperature) [Smolkova 2020]
Crystal structure in Homo sapiens: hanging drop vapour diffusion method, purified recombinant His-tagged enzyme in complex with NADP+: equal volume of protein solution, containing 15 mg/ml enzyme, 20 mM Tris-HCl, pH 7.4, 100 mM NaCl, and 10 mM NADP+, and of reservoir solution, containing 100 mM MES, pH 6.5, 12% PEG 20000, at 4°C, purified recombinant His-tagged enzyme in complex with NADP+, isocitrate and Ca2+: equal volume of protein solution, containing 15 mg/ml enzyme, 20 mM Tris-HCl, pH 7.4, 100 mM NaCl, and 10 mM NADP+, 10 mM DL-isocitrate and 10 mM CaCl2, and of reservoir solution, containing 100 mM MES, pH 5.9, 20% PEG 6000, at 20°C, X-ray diffraction structure determination and analysis [Xu 2004]; crystal structures analysis using PDB IDs 1T09 and 1T0L [Prasad 2014]
Cloning in Homo sapiens: expression of C-terminally His-tagged enzyme in Escherichia coli BL21(DE3) [Xu 2004]; expressed in HeLa cells [Lee 2009]; expressed in Escherichia coli [Shin 2009]; gene idh1, expression of Myc-tagged wild-type and Myc-tagged mutant enzymes in HEK-293T cells [Murugan 2010]; expression of His-tagged mutant enzymes C269S and C379S in Escherichia coli [Shin 2010]; genotyping in diverse cancer cell lines, overview [Kang 2009]; IDH1, genotyping and genomic profile, overview [Sanson 2009]; IDH1, genotyping in acute myelogenous leukemia patients, overview [Gross 2010]; IDH2, genotyping in acute myelogenous leukemia patients, overview [Gross 2010]; expression of myc-tagged wild-type IDH1 and R132H mutant IDH1 in U-87MG glioblastoma cells [Dang 2009]; expression of the IDH1R132H mutant at a level similar to the endogenous protein in the cytoplasm of glioblastoma U-87MG cells causes a dose-dependent reduction of 2-oxoglutarate levels. Overexpression of the IDH1R132H mutant in U-87MG cells stimulates expression of HIF-1alpha target genes. Overexpression of wild-type IDH1 reduces HIF-1alpha protein levels in HeLa and U-87MG cells. Expression of FLAG-tagged wild-type and R132 mutants IDH1 in HEK-293T cells and of His-tagged enzymes in Escherichia coli [Zhao 2009]; gene IDPm, reverse transcription-PCR expression analysis [Kim 2013]; expressed in Escherichia coli BL21-Gold (DE3) cells [Luna 2020]; expressed in Escherichia coli BL21 Gold (DE3) cells [Avellaneda Matteo 2017]
Purification in Homo sapiens: recombinant His-tagged enzyme from Escherichia coli by nickel affinity chromatography [Xu 2004]; Ni-NTA column chromatography [Shin 2009, Luna 2020, Avellaneda Matteo 2017]; recombinant His-tagged mutant enzymes C269S and C379S from Escherichia coli by nickel affinity chromatography [Shin 2010]; recombinant His-tagged wild-type and mutant IDH1s from Escherichia coli by nickel affinity chromatography [Zhao 2009]; Flag-tag affinity column chromatography, and Superdex 200 gel filtration [Smolkova 2020]
Application in Homo sapiens: medicine (sensitizing effect of NADP+-dependent isocitrate dehydrogenase siRNA on the apoptotic cell death of HeLa cells offers the possibility of developing a modifier of cancer therapy) [Shin 2008]; medicine (the sensitizing effect of NADP+-dependent isocitrate dehydrogenase siRNA on the apoptotic cell death of HeLa cells offers the possibility of developing a modifier of cancer chemotherapy) [Kil 2007]; medicine (transfection of HeLa cells with an NADP+-dependent isocitrate dehydrogenase small interfering RNA decreased the activity of IDPm, enhancing the susceptibility of radiation-induced apoptosis. The effect of NADP+-dependent isocitrate dehydrogenaseIDPm small interfering RNA on HeLa cells offers the possibility of developing a modifier of radiation therapy) [Lee 2007]; IDPm siRNA functions as a potentially useful agent for targeting chemo- and radio-resistant hypoxic cells within solid tumors through inhibition of HIF-1alpha expression [Kim 2010]; diagnostics (IDH1 codon 132 mutation is an important prognostic biomarker in gliomas. IDH1 mutation predicts outcome in grade 2, 3, and 4 gliomas) [Sanson 2009]; diagnostics (IDH1 mutational analysis can serve as a useful diagnostic marker of a glioma) [Zhao 2009]; future clinical and bioengineering applications of hICDH can be in the development of techniques to regulate the growth of glioblastomas and to capture and store carbon dioxide [Neves 2016]; medicine (the sensitizing effect of IDPm siRNA and autophagy inhibitor on the ionizing radiation induced apoptotic cell death of glioma cells offers a novel redox-active therapeutic strategy for the treatment of cancer) [Kim 2013]
Names used in Homo sapiens: ICDH [Yang 2004, Yang 2008, Lee 2009, Shin 2009, Suga 2016]; NADP+-dependent isocitrate dehydrogenase [Yang 2004, Shin 2008, Yang 2008, Kil 2007, Park 2008, Lee 2007, Kil 2010, Neves 2016, Suga 2016]; NADP-dependent isocitrate dehydrogenase [Xu 2004]; NADP-IDH [Xu 2004, Hartong 2008]; IDPm [Kil 2007, Park 2008, Lee 2007, Kim 2010, Kil 2010, Kim 2013]; cytosolic NADP(+)-dependent isocitrate dehydrogenase [Lee 2009, Shin 2010]; IDPc [Lee 2009, Shin 2009, Shin 2010]; cytosolic NADP+-dependent isocitrate dehydrogenase [Shin 2009]; IDH2 [Hartong 2008, Murugan 2010, Lopez 2010, Gross 2010, Zhao 2009, Smolkova 2020]; NADP-specific isocitrate dehydrogenase [Hartong 2008]; IDH1 [Murugan 2010, Lopez 2010, Kang 2009, Sanson 2009, Gross 2010, Dang 2009, Labussiere 2010, Zhao 2009, Davis 2014, Luna 2020, Avellaneda Matteo 2017, Jakob 2018]; isocitrate dehydrogenase 1 [Murugan 2010, Sanson 2009, Gross 2010, Andrulis 2010, Dang 2009, Luna 2020, Avellaneda Matteo 2017, Jakob 2018]; isocitrate dehydrogenase 2 [Murugan 2010, Gross 2010, Smolkova 2020]; mitochondrial NADP+-dependent isocitrate dehydrogenase [Kim 2010, Kil 2010, Kim 2013]; isocitrate dehydrogenase-1 [Andrulis 2010]; cytosolic isocitrate dehydrogenase 1 [Dang 2009]; cytosolic NADPH-dependent isocitrate dehydrogenase [Labussiere 2010]; NADPH-dependent isocitrate dehydrogenase [Labussiere 2010]; IDH3 [Zhao 2009]; isocitrate dehydrogenase [Zhao 2009, Davis 2014]; HICDH [Neves 2016]; NADP-dependent IDH [Prasad 2014]; NADP+-dependent ICDH [Suga 2016]

Protein in Sus scrofa: pig [Plaut 1963, Curry 1976, Grissom 1988]; studied in [Lee 2002, Huang 2002, Kim 2005, Kil 2005, Kil 2006b, Zhao 2009]; IDH2 (P33198) [Ceccarelli 2002, Kim 2003, Lee 2006, Huang 2005]; A0A4X1UZU9 [Katoh 2018]
Reaction and mechanism in Sus scrofa: isocitrate + NADP+ = 2-oxoglutarate + CO2 + NADPH + H+ (active site structure contains a well-ordered Mn2+-isocitrate complex, reaction mechanism) [Ceccarelli 2002]; isocitrate + NADP+ = 2-oxoglutarate + CO2 + NADPH + H+ (Tyr140 and Lys212 are required for catalytic activity, Tyr140 is the general acid that protonates the substrate after decarboxylation, Lys212 lowers as a positively charged residue the pK of the nearby ionizable group in the enzyme-substrate complex and stabilizes the carbanion formed initially on substrate decarboxylation) [Kim 2003]; isocitrate + NADP+ = 2-oxoglutarate + CO2 + NADPH + H+ (Ser95, Asn97, and Thr78 are important for the catalysis having distinguishable functions, overview) [Kim 2005]
Natural substrates and products in Sus scrofa: isocitrate + NADP+ <=> 2-oxoglutarate + NADPH + H+ + CO2 [Plaut 1963]; isocitrate + NADP+ -> 2-oxoglutarate + NADPH + H+ + CO2 [Curry 1976, Grissom 1988, Zhao 2009]; DL-isocitrate + NADP+ -> 2-oxoglutarate + CO2 + NADPH [Huang 2002]; isocitrate + NADP+ -> 2-oxoglutarate + CO2 + NADPH + H+ [Ceccarelli 2002, Kim 2005, Katoh 2018]; during oxidative stress, enzyme activity appears to be modulated through enzymatic glutathionylation and deglutathionylation [Kil 2005]
Substrates and products in Sus scrofa: oxalosuccinate <=> 2-oxoglutarate + CO2 [Plaut 1963]; 3-fluoroisocitrate + NADP+ -> 3-fluoro-2-oxoglutarate + NADPH + CO2 [Grissom 1988]; 3-hydroxyisocitrate + NADP+ -> 3-hydroxy-2-oxoglutarate + NADPH + CO2 [Grissom 1988]; isocitrate + NADP+ -> 2-oxoglutarate + CO2 + NADPH + H+ [Lee 2002]; Ds-isocitrate + NADP+ -> 2-oxoglutarate + CO2 + NADPH [Huang 2002]; His319 and His315 are not responsible for enzyme Fe2+-isocitrate cleavage [Huang 2002]; isocitrate + NADP+ <=> 2-oxoglutarate + CO2 + NADPH + H+ [Kim 2003]; isocitrate + NADP+ -> 2-oxoglutarate + CO2 + NADPH + H+ (Ser95, Asn97, and Thr78 are involved in substrate binding) [Kim 2005]; DL-isocitrate + NAD+ -> 2-oxoglutarate + CO2 + NADH [Lee 2006]; DL-isocitrate + NADP+ -> 2-oxoglutarate + CO2 + NADPH [Lee 2006, Huang 2005]
Cofactors in Sus scrofa: NADP+ (natural coenzyme) [Plaut 1963]; NADPH [Plaut 1963, Kim 2003]; NADP+ [Grissom 1988, Kim 2003, Kim 2005, Zhao 2009, Katoh 2018]; NADP+ (Arg314 and the aromatic ring of Tyr316 are important for affinity to the cofactor and catalysis, interaction with 2'-phosphate group of NADP+) [Lee 2002]; NADP+ (binding of 1 mol NADP+ per enzyme subunit, His309 is highly important for cofactor binding, HIs315 is involved, while His319 is not) [Huang 2002]; NADP+ (dependent on) [Ceccarelli 2002]
Metals and ions in Sus scrofa: Mg2+ (absolute requirement for divalent cations) [Plaut 1963, Grissom 1988]; Mn2+ (absolute requirement for divalent cations) [Plaut 1963, Grissom 1988]; Cd2+ (absolute requirement for divalent cations) [Grissom 1988]; Ni2+ (absolute requirement for divalent cations) [Grissom 1988]; Zn2+ (absolute requirement for divalent cations) [Grissom 1988]; Mn2+ [Lee 2002, Kim 2003]; Mn2+ (required, not bound normally) [Huang 2002]; Mn2+ (required) [Ceccarelli 2002]; Mn2+ (as Mn2+-isocitrate complex, Ser95, Asn97, and Thr78 are involved in binding) [Kim 2005]; Mn2+ (wild-type, Km-value 0.00033 mM) [Huang 2005]; Mn2+ (1 mM used in assay conditions) [Katoh 2018]
Activators (+) in Sus scrofa: acetic acid (mutant Y140T, 106fold activation compared to the wild-type enzyme) [Kim 2003]; ethylamine (mutant K212Q, 4fold activation compared to the wild-type enzyme) [Kim 2003]; phenol (mutant Y140T, 88fold activation compared to the wild-type enzyme) [Kim 2003]
Inhibitors (-) in Sus scrofa: Ag+ (decarboxylation of isocitrate and oxalosuccinate) [Plaut 1963]; Cu2+ [Plaut 1963]; Diphenylchloroarsine [Plaut 1963]; isocitrate (competitive inhibition of decarboxylation of oxalosuccinate) [Plaut 1963]; p-chloromercuribenzoate [Plaut 1963]; p-hydroxymercuribenzoate (decarboxylation of isocitrate and oxalosuccinate) [Plaut 1963]; Phenarsazines [Plaut 1963]; Phenylmercuric nitrate [Plaut 1963]; oxalylglycine [Grissom 1988]; NAD+ [Lee 2002]; NADPH [Huang 2002]; glutathione (oxidized glutathione leads to enzyme inactivation with simultaneous formation of a mixed disulfide between glutathione and the cysteine residues of enzyme. Enzymical reactivation by glutaredoxin2 in presence of reduced glutathione) [Kil 2005]; Cd2+ (binds to C379 of enzyme, resulting in loss of activity and structural alterations. Loss of glutaredoxin activity in cells treated with Cd2+ is more pronounced when cells are transfected with enzyme antisense cDNA) [Kil 2006b]
Ki in Sus scrofa: 8 mM for NAD+ (pH 7.4, versus NADPH, recombinant mutant R314Q) [Lee 2002]; 11 mM for NAD+ (pH 7.4, versus NADPH, recombinant wild-type enzyme and mutant Y316L) [Lee 2002]; 12 mM for NAD+ (pH 7.4, versus NADPH, recombinant mutant Y316F) [Lee 2002]
KM in Sus scrofa: 0.0026 mM for D,L-isocitrate [Plaut 1963]; 0.0092 mM for NADPH [Plaut 1963]; 0.13 mM for 2-oxoglutarate [Plaut 1963]; 0.56 mM for oxalosuccinate (reductase) [Plaut 1963]; 1.2 mM for oxalosuccinate (decarboxylase) [Plaut 1963]; 25-26 mM for oxalosuccinate (decarboxylase) [Plaut 1963]; 0.0003 mM for Mn2+ (pH 7.4, recombinant wild-type enzyme) [Lee 2002]; 0.0004 mM for Mn2+ (pH 7.4, recombinant mutant Y316F and K323Q) [Lee 2002]; 0.0005 mM for Mn2+ (pH 7.4, recombinant mutant K321Q) [Lee 2002]; 0.0059 mM for isocitrate (pH 7.4, recombinant mutant Y316F) [Lee 2002]; 0.0062 mM for isocitrate (pH 7.4, recombinant mutant K323Q) [Lee 2002]; 0.0074 mM for isocitrate (pH 7.4, recombinant wild-type enzyme) [Lee 2002]; 0.0077 mM for NADP+ (pH 7.4, recombinant mutant K323Q) [Lee 2002]; 0.008 mM for NADP+ (pH 7.4, recombinant mutant Y316F and K321Q) [Lee 2002]; 0.009 mM for NADP+ (pH 7.4, recombinant wild-type enzyme) [Lee 2002]; 0.01 mM for isocitrate (pH 7.4, recombinant mutant K321Q) [Lee 2002]; 0.032 mM for NADP+ (pH 7.4, recombinant mutant Y316L) [Lee 2002]; 0.092 mM for NADP+ (pH 7.4, recombinant mutant R314Q) [Lee 2002]; measurement methods, the maltose binding fusion protein of the recombinant enzymes alters the kinetic parameters, overview [Huang 2002]; 0.00033 mM for Mn2+ (pH 7.4, 25°C, recombinant wild-type) [Huang 2002]; 0.00039 mM for Mn2+ (pH 7.4, 25°C, recombinant mutant H319Q) [Huang 2002]; 0.0027 mM for Mn2+ (pH 7.4, 25°C, recombinant mutant H315Q) [Huang 2002]; 0.0051 mM for NADP+ (pH 7.4, 25°C, recombinant mutant H319Q) [Huang 2002]; 0.0056 mM for NADP+ (pH 7.4, 25°C, recombinant wild-type) [Huang 2002]; 0.0083 mM for DL-isocitrate (pH 7.4, 25°C, recombinant mutant H319Q) [Huang 2002]; 0.0084 mM for DL-isocitrate (pH 7.4, 25°C, recombinant wild-type) [Huang 2002]; 0.0087 mM for DL-isocitrate (pH 7.4, 25°C, recombinant mutant H315Q) [Huang 2002]; 0.218 mM for NADP+ (pH 7.4, 25°C, recombinant mutant H315Q) [Huang 2002]; 0.00004 mM for Mn2+ (pH 7.4, mutant Y140F) [Kim 2003]; 0.000084 mM for Mn2+ (pH 7.4, mutant Y140E) [Kim 2003]; 0.00011 mM for Mn2+ (pH 7.4, wild-type enzyme) [Kim 2003]; 0.00042 mM for NADP+ (pH 7.4, mutant Y140E) [Kim 2003]; 0.00046 mM for NADP+ (pH 7.4, mutant Y140T) [Kim 2003]; 0.00051 mM for NADP+ (pH 7.4, mutant Y140K) [Kim 2003]; 0.0006 mM for isocitrate (pH 7.4, mutant Y140T) [Kim 2003]; 0.0007 mM for isocitrate (pH 7.4, mutant Y140E) [Kim 2003]; 0.00091 mM for Mn2+ (pH 7.4, mutant K212Q) [Kim 2003]; 0.0011 mM for Mn2+ (pH 7.4, mutant K212Y) [Kim 2003]
KM in Sus scrofa: 0.0023 mM for NADP+ (pH 7.4, mutant Y140F) [Kim 2003]; 0.0052 mM for isocitrate (pH 7.4, mutant Y140F) [Kim 2003]; 0.0053 mM for isocitrate (pH 7.4, mutant Y140K) [Kim 2003]; 0.0073 mM for NADP+ (pH 7.4, mutant K212Y) [Kim 2003]; 0.0075 mM for isocitrate (pH 7.4, wild-type enzyme) [Kim 2003]; 0.0092 mM for isocitrate (pH 7.4, mutant K212Y) [Kim 2003]; 0.0098 mM for isocitrate (pH 7.4, mutant K212Q) [Kim 2003]; 0.0099 mM for NADP+ (pH 7.4, wild-type enzyme) [Kim 2003]; 0.014 mM for NADP+ (pH 7.4, mutant K212Q) [Kim 2003]; 0.018 mM for NADP+ (pH 7.4, mutant K212R) [Kim 2003]; 0.116 mM for isocitrate (pH 7.4, mutant K212R) [Kim 2003]; 0.131 mM for Mn2+ (pH 7.4, mutant Y140K) [Kim 2003]; 0.252 mM for Mn2+ (pH 7.4, mutant K212R) [Kim 2003]; 0.00011 mM for Mn2+ (recombinant wild-type enzyme, pH 7.4, 25°C) [Kim 2005]; 0.0004 mM for Mn2+ (recombinant mutant N97A, pH 7.4, 25°C) [Kim 2005]; 0.0012 mM for NADP+ (recombinant mutant N97D, pH 7.4, 25°C) [Kim 2005]; 0.0024 mM for Mn2+ (recombinant mutant N97D, pH 7.4, 25°C) [Kim 2005]; 0.0033 mM for Mn2+ (recombinant mutant T78A, pH 7.4, 25°C) [Kim 2005]; 0.0049 mM for NADP+ (recombinant mutant N97A, pH 7.4, 25°C) [Kim 2005]; 0.0051 mM for NADP+ (recombinant mutant S95A, pH 7.4) [Kim 2005]; 0.0053 mM for NADP+ (recombinant mutant T78A, pH 7.4, 25°C) [Kim 2005]; 0.0075 mM for isocitrate (recombinant wild-type enzyme, pH 7.4, 25°C) [Kim 2005]; 0.0099 mM for NADP+ (recombinant wild-type enzyme, pH 7.4, 25°C) [Kim 2005]; 0.0108 mM for NADP+ (recombinant mutant T78D, pH 7.4, 25°C) [Kim 2005]; 0.0112 mM for Mn2+ (recombinant mutant S95A, pH 7.4, 25°C) [Kim 2005]; 0.014 mM for isocitrate (recombinant mutant N97A, pH 7.4, 25°C) [Kim 2005]; 0.0237 mM for NADP+ (recombinant mutant S95D, pH 7.4, 25°C) [Kim 2005]; 0.0288 mM for Mn2+ (recombinant mutant T78D, pH 7.4, 25°C) [Kim 2005]; 0.066 mM for isocitrate (recombinant mutant T78A, pH 7.4, 25°C) [Kim 2005]; 0.0668 mM for Mn2+ (recombinant mutant S95D, pH 7.4, 25°C) [Kim 2005]; 0.072 mM for isocitrate (recombinant mutant N97D, pH 7.4, 25°C) [Kim 2005]; 0.101 mM for isocitrate (recombinant mutant S95A, pH 7.4, 25°C) [Kim 2005]; 0.367 mM for isocitrate (recombinant mutant T78D, pH 7.4, 25°C) [Kim 2005]; 2.07 mM for isocitrate (recombinant mutant S95D, pH 7.4, 25°C) [Kim 2005]; 0.0055 mM for NADP+ (mutant T373S, 25°C, pH 7.4) [Lee 2006]; 0.0062 mM for NADP+ (mutant T373A, 25°C, pH 7.4) [Lee 2006]; 0.0088 mM for NADP+ (wild-type, 25°C, pH 7.4) [Lee 2006]; 0.012 mM for NADP+ (mutant T373V, 25°C, pH 7.4) [Lee 2006]
KM in Sus scrofa: 0.0154 mM for NADP+ (mutant K374Q 25°C, pH 7.4) [Lee 2006]; 0.0179 mM for NAD+ (wild-type, 25°C, pH 7.4) [Lee 2006]; 0.0207 mM for NAD+ (mutant K260R, 25°C, pH 7.4) [Lee 2006]; 0.0232 mM for NAD+ (mutant D375N, 25°C, pH 7.4) [Lee 2006]; 0.0312 mM for NAD+ (mutant K260Q, 25°C, pH 7.4) [Lee 2006]; 0.0378 mM for NADP+ (mutant K260R, 25°C, pH 7.4) [Lee 2006]; 0.133 mM for NADP+ (mutant D375N, 25°C, pH 7.4) [Lee 2006]; 0.25 mM for NADP+ (mutant K260Q, 25°C, pH 7.4) [Lee 2006]; 0.0043 mM for NADP+ (mutant T311N, pH 7.4, 25°C) [Huang 2005]; 0.0056 mM for NADP+ (wild-type, pH 7.4, 25°C) [Huang 2005]; 0.0064 mM for DL-isocitrate (mutant T311S, pH 7.4, 25°C) [Huang 2005]; 0.0065 mM for DL-isocitrate (mutant R83K, pH 7.4, 25°C) [Huang 2005]; 0.0073 mM for DL-isocitrate (mutant T311N, pH 7.4, 25°C) [Huang 2005]; 0.0084 mM for DL-isocitrate (wild-type, pH 7.4, 25°C) [Huang 2005]; 0.0097 mM for NADP+ (mutant T311S, pH 7.4, 25°C) [Huang 2005]; 0.0114 mM for DL-isocitrate (mutant N328D, pH 7.4, 25°C) [Huang 2005]; 0.014 mM for DL-isocitrate (mutant R83Q, pH 7.4, 25°C) [Huang 2005]; 0.0154 mM for DL-isocitrate (mutant N328S, pH 7.4, 25°C) [Huang 2005]; 0.0155 mM for DL-isocitrate (mutant T311A, pH 7.4, 25°C) [Huang 2005]; 0.0203 mM for NADP+ (mutant R83K, pH 7.4, 25°C) [Huang 2005]; 0.0246 mM for NADP+ (mutant N328D, pH 7.4, 25°C) [Huang 2005]; 0.0749 mM for NADP+ (mutant T311A, pH 7.4, 25°C) [Huang 2005]; 0.0811 mM for NADP+ (mutant R83Q, pH 7.4, 25°C) [Huang 2005]; 0.119 mM for NADP+ (mutant N328S, pH 7.4, 25°C) [Huang 2005]
kcat in Sus scrofa: 58.3 s-1 for isocitrate (oxidative decarboxylation) [Plaut 1963]; 0.03 s-1 for NAD+ (mutant D375N, 25°C, pH 7.4) [Lee 2006]; 0.47 s-1 for NAD+ (mutant K260Q, 25°C, pH 7.4) [Lee 2006]; 0.5 s-1 for NAD+ (mutant K260R, 25°C, pH 7.4) [Lee 2006]; 0.76 s-1 for NAD+ (wild-type, 25°C, pH 7.4) [Lee 2006]; 1.7 s-1 for NADP+ (mutant K260Q, 25°C, pH 7.4) [Lee 2006]; 5.7 s-1 for NADP+ (mutant K260R, 25°C, pH 7.4) [Lee 2006]; 8.4 s-1 for NADP+ (mutant D375N, 25°C, pH 7.4) [Lee 2006]; 32.2 s-1 for NADP+ (wild-type, 25°C, pH 7.4) [Lee 2006]
Specific activity in Sus scrofa: 7 µmol/min/mg (purified recombinant mutant Y316L) [Lee 2002]; 18.1 µmol/min/mg (purified recombinant mutant R314Q) [Lee 2002]; 38.6 µmol/min/mg (purified recombinant wild-type enzyme) [Lee 2002]; 38.7 µmol/min/mg (purified recombinant mutant K323Q) [Lee 2002]; 39.6 µmol/min/mg (purified recombinant mutant K321Q) [Lee 2002]; 40.3 µmol/min/mg (purified recombinant mutant Y316F) [Lee 2002]; 4.1 µmol/min/mg (purified recombinant mutant H315Q) [Huang 2002]; 20.1 µmol/min/mg (purified recombinant mutant H319Q) [Huang 2002]; 37.8 µmol/min/mg (purified recombinant wild-type enzyme) [Huang 2002]; 0.003 µmol/min/mg (purified recombinant mutant K212Y, forward reaction) [Kim 2003]; 0.065 µmol/min/mg (purified recombinant mutant K212Q, forward reaction) [Kim 2003]; 0.08 µmol/min/mg (purified recombinant mutant Y140E, forward reaction) [Kim 2003]; 0.083 µmol/min/mg (purified recombinant mutant Y140T, forward reaction) [Kim 2003]; 0.102 µmol/min/mg (purified recombinant mutant Y140F, forward reaction) [Kim 2003]; 0.179 µmol/min/mg (purified recombinant mutant Y140K, forward reaction) [Kim 2003]; 3.16 µmol/min/mg (purified recombinant mutant K212R, forward reaction) [Kim 2003]; 35.1 µmol/min/mg (purified recombinant wild-type enzyme, forward reaction) [Kim 2003]; 0.06 µmol/min/mg (purified recombinant mutant S95D) [Kim 2005]; 0.44 µmol/min/mg (purified recombinant mutant N97D) [Kim 2005]; 5.29 µmol/min/mg (purified recombinant mutant N97A) [Kim 2005]; 6.22 µmol/min/mg (purified recombinant mutant T78D) [Kim 2005]; 7.18 µmol/min/mg (purified recombinant mutant S95A) [Kim 2005]; 12.7 µmol/min/mg (purified recombinant mutant T78A) [Kim 2005]; 35.1 µmol/min/mg (purified recombinant wild-type enzyme) [Kim 2005]
Expression in Sus scrofa: down-regulated (enzyme activities decrease following capacitation of sperm) [Katoh 2018]
Localisation in Sus scrofa: mitochondrion [Curry 1976, Lee 2002, Huang 2002, Ceccarelli 2002, Kim 2003, Kil 2005, Huang 2005, Kil 2006b]; mitochondrion (IDH2) [Zhao 2009]; cytosol [Katoh 2018]
Source tissue in Sus scrofa: heart [Plaut 1963, Curry 1976, Grissom 1988, Huang 2002, Ceccarelli 2002, Kim 2003, Kil 2005, Kil 2006b]; semen (mainly localized to the principal piece of the porcine sperm flagellum) [Katoh 2018]; testis [Katoh 2018]
Post-translational modification in Sus scrofa: phosphoprotein (tyrosine phosphorylated enzyme shows a significantly lowered enzymatic activity) [Katoh 2018]
Variants in Sus scrofa: K321Q (site-directed mutagenesis, kinetics are similar to the wild-type enzyme) [Lee 2002]; R314Q (site-directed mutagenesis, 10fold increased Km for NADP+ compared to the wild-type enzyme) [Lee 2002]; R323Q (site-directed mutagenesis, kinetics are similar to the wild-type enzyme) [Lee 2002]; Y316F (site-directed mutagenesis, kinetics are similar to the wild-type enzyme) [Lee 2002]; Y316L (site-directed mutagenesis, 4fold increased Km for NADP+ compared to the wild-type enzyme) [Lee 2002]; H309F (site-directed mutagenesis, inactive mutant, poor cofactor binding, altered secondary structure) [Huang 2002]; H309Q (site-directed mutagenesis, inactive mutant, poor cofactor binding, altered secondary structure) [Huang 2002]; H315Q (site-directed mutagenesis, 40fold increased Km for NADP+ compared to the wild-type enzyme) [Huang 2002]; H319Q (site-directed mutagenesis, cofactor binding and kinetics similar to the wild-type enzyme, slightly reduced activity) [Huang 2002]; K212Q (site-directed mutagenesis, highly decreased activity in both reaction directions compared to the wild-type enzyme, altered pH-dependency of the activity) [Kim 2003]; K212R (site-directed mutagenesis, highly decreased activity in both reaction directions compared to the wild-type enzyme, altered pH-dependency of the activity) [Kim 2003]; K212Y (site-directed mutagenesis, highly decreased activity in both reaction directions compared to the wild-type enzyme, altered pH-dependency of the activity) [Kim 2003]; Y140E (site-directed mutagenesis, highly decreased activity in both reaction directions compared to the wild-type enzyme, unaltered Km for isocitrate and NADP+) [Kim 2003]; Y140F (site-directed mutagenesis, highly decreased activity in both reaction directions compared to the wild-type enzyme, unaltered Km for isocitrate and NADP+) [Kim 2003]; Y140K (site-directed mutagenesis, highly decreased activity in both reaction directions compared to the wild-type enzyme, unaltered Km for isocitrate and NADP+) [Kim 2003]; Y140T (site-directed mutagenesis, highly decreased activity in both reaction directions compared to the wild-type enzyme, unaltered Km for isocitrate and NADP+, highly increased activation by added exogenous acetic acid and phenol compared to the wild-type enzyme) [Kim 2003]; N97A (site-directed mutagenesis, decreased Vmax compared to the wild-type enzyme, slightly affected Km values, but increased pKa of the ionizable metal-liganded hydroxyl of enzyme-bound isocitrate compared to the wild-type enzyme) [Kim 2005]

References:
[Plaut 1963] Plaut, G.W.E. Isocitrate dehydrogenase (1963), The Enzymes, 2nd Ed. (Boyer, P. D. , Lardy, H. , Myrbäck, K. , eds. ), 7, 105-126.
[Curry 1976] Curry, R.A.; Ting, I.P. Purification, properties, and kinetic observations on the isoenzymes of NADP isocitrate dehydrogenase of maize (1976), Arch. Biochem. Biophys., 176, 501-509.
[Seelig 1978] Seelig, G.F.; Colman, R.F. Characterization of the physicochemical and catalytic properties of human heart NADP-dependent isocitrate dehydrogenase (1978), Arch. Biochem. Biophys., 188, 394-409.
[Grissom 1988] Grissom, C.B.; Cleland, W.W. Isotope effect studies of the chemical mechanism of pig heart NADP isocitrate dehydrogenase (1988), Biochemistry, 27, 2934-2943.
[Lee 2002] Lee, P.; Colman, R.F. Implication by site-directed mutagenesis of Arg314 and Tyr316 in the coenzyme site of pig mitochondrial NADP-dependent isocitrate dehydrogenase (2002), Arch. Biochem. Biophys., 401, 81-90.
[Huang 2002] Huang, Y.C.; Colman, R.F. Evaluation by mutagenesis of the roles of His309, His315, and His319 in the coenzyme site of pig heart NADP-dependent isocitrate dehydrogenase (2002), Biochemistry, 41, 5637-5643.
[Yang 2004] Yang, J.H.; Yang, E.S.; Park, J.W. Inactivation of NADP+-dependent isocitrate dehydrogenase by lipid peroxidation products (2004), Free Radic. Res., 38, 241-249.
[Ceccarelli 2002] Ceccarelli, C.; Grodsky, N.B.; Ariyaratne, N.; Colman, R.F.; Bahnson, B.J. Crystal structure of porcine mitochondrial NADP+-dependent isocitrate dehydrogenase complexed with Mn2+ and isocitrate. Insights into the enzyme mechanism (2002), J. Biol. Chem., 277, 43454-43462.
[Kim 2003] Kim, T.K.; Lee, P.; Colman, R.F. Critical role of Lys212 and Tyr140 in porcine NADP-dependent isocitrate dehydrogenase (2003), J. Biol. Chem., 278, 49323-49331.
[Xu 2004] Xu, X.; Zhao, J.; Xu, Z.; Peng, B.; Huang, Q.; Arnold, E.; Ding, J. Structures of human cytosolic NADP-dependent isocitrate dehydrogenase reveal a novel self-regulatory mechanism of activity (2004), J. Biol. Chem., 279, 33946-33957.
[Kim 2005] Kim, T.K.; Colman, R.F. Ser95, Asn97, and Thr78 are important for the catalytic function of porcine NADP-dependent isocitrate dehydrogenase (2005), Protein Sci., 14, 140-147.
[Lee 2006] Lee, P.; Colman, R.F. Thr373, Asp375, and Lys260 are in the coenzyme site of porcine NADP-dependent isocitrate dehydrogenase (2006), Arch. Biochem. Biophys., 450, 183-190.
[Kil 2005] Kil, I.S.; Park, J.W. Regulation of mitochondrial NADP+-dependent isocitrate dehydrogenase activity by glutathionylation (2005), J. Biol. Chem., 280, 10846-10854.
[Huang 2005] Huang, Y.C.; Colman, R.F. Location of the coenzyme binding site in the porcine mitochondrial NADP-dependent isocitrate dehydrogenase (2005), J. Biol. Chem., 280, 30349-30353.
[Kil 2006b] Kil, I.S.; Shin, S.W.; Yeo, H.S.; Lee, Y.S.; Park, J.W. Mitochondrial NADP+-dependent isocitrate dehydrogenase protects cadmium-induced apoptosis (2006), Mol. Pharmacol., 70, 1053-1061.
[Shin 2008] Shin, S.W.; Kil, I.S.; Park, J.W. Silencing of mitochondrial NADP+-dependent isocitrate dehydrogenase by small interfering RNA enhances heat shock-induced apoptosis (2008), Biochem. Biophys. Res. Commun., 366, 1012-1018.
[Yang 2008] Yang, E.S.; Lee, J.H.; Park, J.W. Ethanol induces peroxynitrite-mediated toxicity through inactivation of NADP(+)-dependent isocitrate dehydrogenase and superoxide dismutase (2008), Biochimie, 90, 1316-1324.
[Kil 2007] Kil, I.S.; Kim, S.Y.; Lee, S.J.; Park, J.W. Small interfering RNA-mediated silencing of mitochondrial NADP+-dependent isocitrate dehydrogenase enhances the sensitivity of HeLa cells toward tumor necrosis factor-alpha and anticancer drugs (2007), Free Radic. Biol. Med., 43, 1197-1207.
[Park 2008] Park, S.Y.; Lee, S.M.; Shin, S.W.; Park, J.W. Inactivation of mitochondrial NADP+-dependent isocitrate dehydrogenase by hypochlorous acid (2008), Free Radic. Res., 42, 467-473.
[Lee 2007] Lee, J.H.; Kim, S.Y.; Kil, I.S.; Park, J.W. Regulation of ionizing radiation-induced apoptosis by mitochondrial NADP+-dependent isocitrate dehydrogenase (2007), J. Biol. Chem., 282, 13385-13394.
[Lee 2009] Lee, S.M.; Park, S.Y.; Shin, S.W.; Kil, I.S.; Yang, E.S.; Park, J.W. Silencing of cytosolic NADP(+)-dependent isocitrate dehydrogenase by small interfering RNA enhances the sensitivity of HeLa cells toward staurosporine (2009), Free Radic. Res., 43, 165-173.
[Shin 2009] Shin, S.W.; Oh, C.J.; Kil, I.S.; Park, J.W. Glutathionylation regulates cytosolic NADP+-dependent isocitrate dehydrogenase activity (2009), Free Radic. Res., 43, 409-416.
[Hartong 2008] Hartong, D.T.; Dange, M.; McGee, T.L.; Berson, E.L.; Dryja, T.P.; Colman, R.F. Novel insights into the contributions of isocitrate dehydrogenases to the Krebs cycle from patients with retinitis pigmentosa (2008), Nat. Genet., 40, 1230-1234.
[Murugan 2010] Murugan, A.K.; Bojdani, E.; Xing, M. Identification and functional characterization of isocitrate dehydrogenase 1 (IDH1) mutations in thyroid cancer (2010), Biochem. Biophys. Res. Commun., 393, 555-559.
[Lopez 2010] Lopez, G.Y.; Reitman, Z.J.; Solomon, D.; Waldman, T.; Bigner, D.D.; McLendon, R.E.; Rosenberg, S.A.; Samuels, Y.; Yan, H. IDH1(R132) mutation identified in one human melanoma metastasis, but not correlated with metastases to the brain (2010), Biochem. Biophys. Res. Commun., 398, 585-587.
[Shin 2010] Shin, S.W.; Kil, I.S.; Park, J.W. Cytosolic NADP(+)-dependent isocitrate dehydrogenase regulates cadmium-induced apoptosis (2010), Biochem. Pharmacol., 79, 1072-1080.
[Kim 2010] Kim, S.Y.; Park, J.W. Modulation of hypoxia-inducible factor-1alpha expression by mitochondrial NADP+-dependent isocitrate dehydrogenase (2010), Biochimie, 92, 908-913.
[Kil 2010] Kil, I.S.; Chung, K.H.; Park, J.W. Silencing of mitochondrial NADP+-dependent isocitrate dehydrogenase gene enhances selenite-induced apoptosis (2010), Free Radic. Res., 44, 332-339.
[Kang 2009] Kang, M.R.; Kim, M.S.; Oh, J.E.; Kim, Y.R.; Song, S.Y.; Seo, S.I.; Lee, J.Y.; Yoo, N.J.; Lee, S.H. Mutational analysis of IDH1 codon 132 in glioblastomas and other common cancers (2009), Int. J. Cancer, 125, 353-355.
[Sanson 2009] Sanson, M.; Marie, Y.; Paris, S.; Idbaih, A.; Laffaire, J.; Ducray, F.; El Hallani, S.; Boisselier, B.; Mokhtari, K.; Hoang-Xuan, K.; Delattre, J.Y. Isocitrate dehydrogenase 1 codon 132 mutation is an important prognostic biomarker in gliomas (2009), J. Clin. Oncol., 27, 4150-4154.
[Gross 2010] Gross, S.; Cairns, R.A.; Minden, M.D.; Driggers, E.M.; Bittinger, M.A.; Jang, H.G.; Sasaki, M.; Jin, S.; Schenkein, D.P.; Su, S.M.; Dang, L.; Fantin, V.R.; Mak, T.W. Cancer-associated metabolite 2-hydroxyglutarate accumulates in acute myelogenous leukemia with isocitrate dehydrogenase 1 and 2 mutations (2010), J. Exp. Med., 207, 339-344.
[Andrulis 2010] Andrulis, M.; Capper, D.; Luft, T.; Hartmann, C.; Zentgraf, H.; von Deimling, A. Detection of isocitrate dehydrogenase 1 mutation R132H in myelodysplastic syndrome by mutation-specific antibody and direct sequencing (2010), Leuk. Res., 34, 1091-1093.
[Dang 2009] Dang, L.; White, D.W.; Gross, S.; Bennett, B.D.; Bittinger, M.A.; Driggers, E.M.; Fantin, V.R.; Jang, H.G.; Jin, S.; Keenan, M.C.; Marks, K.M.; Prins, R.M.; Ward, P.S.; Yen, K.E.; Liau, L.M.; Rabinowitz, J.D.; Cantley, L.C.; Thompson, C.B.; Vander Heiden, M.G.; Su, S.M. Cancer-associated IDH1 mutations produce 2-hydroxyglutarate (2009), Nature, 462, 739-744.
[Labussiere 2010] Labussiere, M.; Idbaih, A.; Wang, X.W.; Marie, Y.; Boisselier, B.; Falet, C.; Paris, S.; Laffaire, J.; Carpentier, C.; Criniere, E.; Ducray, F.; El Hallani, S.; Mokhtari, K.; Hoang-Xuan, K.; Delattre, J.Y.; Sanson, M. All the 1p19q codeleted gliomas are mutated on IDH1 or IDH2 (2010), Neurology, 74, 1886-1890.
[Zhao 2009] Zhao, S.; Lin, Y.; Xu, W.; Jiang, W.; Zha, Z.; Wang, P.; Yu, W.; Li, Z.; Gong, L.; Peng, Y.; Ding, J.; Lei, Q.; Guan, K.L.; Xiong, Y. Glioma-derived mutations in IDH1 dominantly inhibit IDH1 catalytic activity and induce HIF-1alpha (2009), Science, 324, 261-265.
[Neves 2016] Neves, R.; Fernandes, P.; Ramos, M. Unveiling the catalytic mechanism of NADP+-dependent isocitrate dehydrogenase with QM/MM calculations (2016), ACS Catal., 6, 357-368.
[Kim 2013] Kim, S.Y.; Yoo, Y.H.; Park, J.W. Silencing of mitochondrial NADP+-dependent isocitrate dehydrogenase gene enhances glioma radiosensitivity (2013), Biochem. Biophys. Res. Commun., 433, 260-265.
[Prasad 2014] Prasad, U.V.; Swarupa, V.; Yeswanth, S.; Kumar, P.S.; Kumar, E.S.; Reddy, K.M.; Kumar, Y.N.; Rani, V.J.; Chaudhary, A.; Sarma, P.V. Structural and functional analysis of Staphylococcus aureus NADP-dependent IDH and its comparison with bacterial and human NADP-dependent IDH (2014), Bioinformation, 10, 81-86.
[Davis 2014] Davis, M.I.; Gross, S.; Shen, M.; Straley, K.S.; Pragani, R.; Lea, W.A.; Popovici-Muller, J.; DeLaBarre, B.; Artin, E.; Thorne, N.; Auld, D.S.; Li, Z.; Dang, L.; Boxer, M.B.; Simeonov, A. Biochemical, cellular, and biophysical characterization of a potent inhibitor of mutant isocitrate dehydrogenase IDH1 (2014), J. Biol. Chem., 289, 13717-13725.
[Suga 2016] Suga, K.; Hamasaki, A.; Chinzaka, J.; Umakoshi, H. Liposomes modified with cardiolipin can act as a platform to regulate the potential flux of NADP (2016), Metab. Eng. Commun., 3, 8-14.
[Katoh 2018] Katoh, Y.; Tamba, M.; Matsuda, M.; Kikuchi, K.; Okamura, N. Decrease in the cytosolic NADP+-dependent isocitrate dehydrogenase activity through porcine sperm capacitation (2018), Biochem. Biophys. Res. Commun., 497, 374-380 .
[Luna 2020] Luna, L.A.; Lesecq, Z.; White, K.A.; Hoang, A.; Scott, D.A.; Zagnitko, O.; Bobkov, A.A.; Barber, D.L.; Schiffer, J.M.; Isom, D.G.; Sohl, C.D. An acidic residue buried in the dimer interface of isocitrate dehydrogenase 1 (IDH1) helps regulate catalysis and pH sensitivity (2020), Biochem. J., 477, 2999-3018 .
[Avellaneda Matteo 2017] Avellaneda Matteo, D.; Grunseth, A.J.; Gonzalez, E.R.; Anselmo, S.L.; Kennedy, M.A.; Moman, P.; Scott, D.A.; Hoang, A.; Sohl, C.D. Molecular mechanisms of isocitrate dehydrogenase 1 (IDH1) mutations identified in tumors The role of size and hydrophobicity at residue 132 on catalytic efficiency (2017), J. Biol. Chem., 292, 7971-7983 .
[Jakob 2018] Jakob, C.G.; Upadhyay, A.K.; Donner, P.L.; Nicholl, E.; Addo, S.N.; Qiu, W.; Ling, C.; Gopalakrishnan, S.M.; Torrent, M.; Cepa, S.P.; Shanley, J.; Shoemaker, A.R.; Sun, C.C.; Vasudevan, A.; Woller, K.R.; Shotwell, J.B.; Shaw, B.; Bian, Z.; Hutti, J.E. Novel modes of inhibition of wild-type isocitrate dehydrogenase 1 (IDH1) Direct covalent modification of His315 (2018), J. Med. Chem., 61, 6647-6657 .
[Smolkova 2020] Smolkova, K.; Spackova, J.; Gotvaldova, K.; Dvorak, A.; Krenkova, A.; Hubalek, M.; Holendova, B.; Vitek, L.; Jezek, P. SIRT3 and GCN5L regulation of NADP+- and NADPH-driven reactions of mitochondrial isocitrate dehydrogenase IDH2 (2020), Sci. Rep., 10, 8677 .